Kinetic measurements of one enzymatic reaction
Streptococcus pyogenes:
  - forward direction; rate law Michaelis-Menten; recombinant; 22 °C; kcat 0.08 s^-1, concentration(Immunoglobulin G3) 2e-06 M, concentration(unknown compound) 1e-08 M, Kd(Immunoglobulin G3) 1.5e-06 M, Vmax 1.5e-12 mol/s, Km(Immunoglobulin G3) 1.39e-05 M
  - forward direction; rate law Michaelis-Menten; recombinant; 22 °C; Kd(Immunoglobulin G3) 6.1e-09 M, Km(Immunoglobulin G3) 1.3e-05 M, concentration(unknown compound) 1e-08 M, concentration(Immunoglobulin G3) 2e-06 M, kcat 0.09 s^-1, Vmax 1.833e-12 mol/s

Reaction: H2O + Immunoglobulin G3 <-> Peptide (SABIO-RK)